NAD+ + (S)-3-Hydroxy-2-methyl-butanoyl-CoA = NADH + 2-Methyl-3-acetoacetyl-CoA ( Valine,Leucine and Isoleucine degradation )

Organism: Homo sapiens
Source: INOH (Pathway Commons 12) MI0036915

Steps:

1. Oxidation/reduction
NAD+ + (S)-3-Hydroxy-2-methyl-butanoyl-CoA <=> 2-Methyl-3-acetoacetyl-CoA + NADH
Compartment: cell
Enzyme or catalyst: HADH2 (HSD17B10) | EHHADH | HADHA | HADHSC
Where:
  (S)-3-Hydroxy-2-methyl-butanoyl-CoA = (2S,3S)-3-hydroxy-2-methylbutanoyl-CoA
  2-Methyl-3-acetoacetyl-CoA = 2-methylacetoacetyl-CoA
Follows, from another pathway: (S)-3-Hydroxy-2-methyl-butanoyl-CoA = 2-Methylbut-2-enoyl-CoA + H2O ( Valine,Leucine and Isoleucine degradation )

Members (4): EHHADH, HADH, HADHA, HSD17B10